MEF2A: innate immunity interactions
Curated in InnateDB. Organism: Homo sapiens.

ERBB2IP physically interacts with MEF2A (physical interaction). peptide array, PMID 15123239; unspecified method, PMID 15123239